# HCAR3
Organism: Homo sapiens
Identifier: P49019
Protein name: Hydroxycarboxylic acid receptor 3

Regulation collected from pathway and interaction resources:
- FOXP3 (Forkhead box protein P3) regulates transcription of HCAR3 [HTRIdb; PMID 20554955]
- PPARG (Peroxisome proliferator-activated receptor gamma) induces transcription of HCAR3 [ExTRI, NTNU.Curated; PMID 19633298]
- 11367166 acts on HCAR3 [Guide2Pharma; PMID 19561068]

Intercellular roles and location: cell surface, extracellular, plasma membrane, plasma membrane transmembrane, receptor, transmembrane